Muscular Dystrophy, Duchenne
Organism: Homo sapiens
Source: DisGeNet, disease

Members (6):
CCL2, CD4, DMD, LTBP4, POSTN, TGFB1